MAP kinase activation

Organism: Homo sapiens
Source: Reactome R-HSA-450294; GO: stress-activated MAPK cascade (GO:0051403)

Parent pathway: MyD88 cascade initiated on plasma membrane; Toll Like Receptor 3 (TLR3) Cascade; TRAF6 mediated induction of NFkB and MAP kinases upon TLR7/8 or 9 activation; MyD88:MAL(TIRAP) cascade initiated on plasma membrane; TRIF (TICAM1)-mediated TLR4 signaling; Interleukin-17 signaling
Contains the pathways:
- MAP3K8 (TPL2)-dependent MAPK1/3 activation
- MAPK targets/ Nuclear events mediated by MAP kinases
- JNK (c-Jun kinases) phosphorylation and activation mediated by activated human TAK1
- activated TAK1 mediates p38 MAPK activation

The mitogen activated protein kinase (MAPK) cascade, one of the most ancient and evolutionarily conserved signaling pathways, is involved in many processes of immune responses. The MAP kinases cascade transduces signals from the cell membrane to the nucleus in response to a wide range of stimuli (Chang and Karin, 2001; Johnson et al, 2002).
There are three major groups of MAP kinases
the extracellular signal-regulated protein kinases ERK1/2,
the p38 MAP kinase
and the c-Jun NH-terminal kinases JNK.
ERK1 and ERK2 are activated in response to growth stimuli. Both JNKs and p38-MAPK are activated in response to a variety of cellular and environmental stresses. The MAP kinases are activated by dual phosphorylation of Thr and Tyr within the tripeptide motif Thr-Xaa-Tyr. The sequence of this tripeptide motif is different in each group of MAP kinases: ERK (Thr-Glu-Tyr); p38 (Thr-Gly-Tyr); and JNK (Thr-Pro-Tyr).
MAPK activation is mediated by signal transduction in the conserved three-tiered kinase cascade: MAPKKKK (MAP4K or MKKKK or MAPKKK Kinase) activates the MAPKKK. The MAPKKKs then phosphorylates a dual-specificity protein kinase MAPKK, which in turn phosphorylates the MAPK.
The dual specificity MAP kinase kinases (MAPKK or MKK) differ for each group of MAPK. The ERK MAP kinases are activated by the MKK1 and MKK2; the p38 MAP kinases are activated by MKK3, MKK4, and MKK6; and the JNK pathway is activated by MKK4 and MKK7. The ability of MAP kinase kinases (MKKs, or MEKs) to recognize their cognate MAPKs is facilitated by a short docking motif (the D-site) in the MKK N-terminus, which binds to a complementary region on the MAPK. MAPKs then recognize many of their targets using the same strategy, because many MAPK substrates also contain D-sites.
The upstream signaling events in the TLR cascade that initiate and mediate the ERK signaling pathway remain unclear.
PMID: 19196711, 17637696, 11861597, 11242034

Genes (sub-pathways included) (63): ATF1, ATF2, BTRC, CHUK, CREB1, CUL1, DUSP3, DUSP4, DUSP6, DUSP7, ELK1, FBXW11, FOS, IKBKB, IKBKG, IRAK1, IRAK2, JUN, MAP2K1, MAP2K3, MAP2K4, MAP2K6, MAP2K7, MAP3K7, MAP3K8, MAPK1, MAPK10, MAPK11, MAPK14, MAPK3, MAPK7, MAPK8, MAPK9, MAPKAPK2, MAPKAPK3, MEF2A, MEF2C, NFKB1, NOD1, NOD2, PPP2CA, PPP2CB, PPP2R1A, PPP2R1B, PPP2R5D, RIPK2, RPS27A, RPS6KA1, RPS6KA2, RPS6KA3, RPS6KA5, SKP1, TAB1, TAB2, TAB3, TNIP2, TRAF6, UBA52, UBB, UBC, UBE2N, UBE2V1, VRK3